Suggested model of nelfinavir’s modes of action related to proteasome synthesis and activity
Nelfinavir Inhibits the TCF11/Nrf1-Mediated Proteasome Recovery Pathway in Multiple Myeloma. Dominika Fassmannová, et al. Cancers (Basel). 2020 May;12(5):1065. PMC7281108, F7

Suggested model of nelfinavir’s modes of action related to proteasome synthesis and activity. At concentrations ≥40 μM, nelfinavir partially inhibits β1/β5 and β2 activity of the proteasome [], thus activating TCF11/Nrf1-dependent proteasome re-synthesis (the bounce-back response). At the same time, nelfinavir inhibits UPR-activating protease S2P [,], which decreases active levels of the SREBP-1 transcription factor that is responsible for activating TCF11/Nrf1 transcription in the nucleus []. Therefore, TCF11/Nrf1 gene expression decreases. Furthermore, nelfinavir inhibits TCF11/Nrf1 proteolytic processing, resulting in lowered TCF11/Nrf1 protein levels in the nucleus. This decreases re-synthesis of proteasome genes. However, due to nelfinavir’s ability to activate ER and oxidative stress, proteasome re-synthesis might be, at least to some extent, re-driven by the Nrf2 pathway.
